Relations of Homo sapiens dolichyl beta-D-glucosyl phosphate(1-) in HumanCyc, through Pathway Commons
These relations were computed from reaction records, so a cited paper may support only one of the underlying steps.

dolichyl beta-D-glucosyl phosphate(1-) is produced from UDP-alpha-D-glucose(2-); dolichyl phosphate.
dolichyl beta-D-glucosyl phosphate(1-) is used to produce alpha-D-Glc-(1->3)-alpha-D-Glc-(1->3)-alpha-D-Man-(1->2)-alpha-D-Man-(1->2)-alpha-D-Man-(1->3)-[alpha-D-Man-(1->2)-alpha-D-Man-(1->3)-[alpha-D-Man-(1->2)-alpha-D-Man-(1->6)]-alpha-D-Man-(1->6)]-beta-D-Man-(1->4)-beta-D-GlcNAc-(1->4)-D-GlcNAc(PP-Dol)(2-); dolichyl phosphate.
dolichyl beta-D-glucosyl phosphate(1-) reacts with alpha-D-Glc-(1->3)-alpha-D-Glc-(1->3)-alpha-D-Man-(1->2)-alpha-D-Man-(1->2)-alpha-D-Man-(1->3)-[alpha-D-Man-(1->2)-alpha-D-Man-(1->3)-[alpha-D-Man-(1->2)-alpha-D-Man-(1->6)]-alpha-D-Man-(1->6)]-beta-D-Man-(1->4)-beta-D-GlcNAc-(1->4)-D-GlcNAc(PP-Dol)(2-); alpha-D-Man-(1->2)-alpha-D-Man-(1->2)-alpha-D-Man-(1->3)-[alpha-D-Man-(1->2)-alpha-D-Man-(1->3)-[alpha-D-Man-(1->2)-alpha-D-Man-(1->6)]-alpha-D-Man-(1->6)]-beta-D-Man-(1->4)-beta-D-GlcNAc-(1->4)-D-GlcNAc(PP-Dol)(2-).